Automatic matches of the figure's words to Homo sapiens gene names (unchecked): MTOR, TRAF6, MYD88, MAL, CD68, GFAP

Caption: Schematic illustration of the underlying mechanism of signaling pathways activated after acute TSCI and the effective treatment of HBO-ADMSCs on protecting the neurological function via regulating these signaling pathway. TSCI: traumatic spinal cord injury; three signaling pathways: (1) cell-stress signaling, (2) pain-facilitated signaling, (3) oxidative stress signaling; HBO: hyperbaric oxygen; ADMSC: adipose-derived mesenchymal stem cell; TLR: toll-like receptor; TRAF6: tumor necrosis factor receptor associated factor 6; TNF: tumor necrosis factor; IKK: IκB kinase; NF: nuclear factor; IL: interleukin; GFAP: glial fibrillary acidic protein; MAPK: mitogen-activated protein kinase.
Paper: Synergic Effect of Combined Therapy of Hyperbaric Oxygen and Adipose-Derived Mesenchymal Stem Cells on Improving Locomotor Recovery After Acute Traumatic Spinal Cord Injury in Rat Mainly Through Downregulating Inflammatory and Cell-Stress Signalings. Tsung-Cheng Yin, et al. Cell Transplant. 2022 Jan-Dec;31:09636897221133821. PMC9630901, F12
Pathway figure: Synergic Effect of Combined Therapy of Hyperbaric Oxygen and Adipose-Derived Mesenchymal Stem Cells on Improving Locomotor Recovery After Acute Traumatic Spinal Cord Injury in Rat Mainly Through Downregulating Inflammatory and Cell-Stress Signalings
